Curated chemical-gene interactions, Comparative Toxicogenomics Database
Organism: Oncorhynchus mykiss

The compound results in decreased expression of mRNA:
- BOULE (PMID 26027538)

Effects on cell and tissue processes:
- the compound results in increased negative regulation of meiotic cell cycle, in Testis (PMID 26027538)
- the compound results in decreased positive regulation of testosterone secretion, in Serum (PMID 26027538)
- the compound results in decreased spermatid differentiation, in Testis (PMID 26027538)

Compound: Diethylhexyl Phthalate (MeSH D004051)
